Maintenance of symmetry during segmentation
Making and breaking symmetry in development, growth and disease. Daniel T. Grimes. Development. 2019 Aug 15;146(16):dev170985. PMC6737901, Fig. 5

The maintenance of symmetry during segmentation. (A) Schematic of a somite-stage mouse embryo showing the lateral plate mesoderm (LPM) with left-sided L-R pathway activity (blue), the central neural tube (nt) and the paraxial mesoderm (orange), the unsegmented region of which is called the pre-somitic mesoderm (PSM, brown). Opposing gradients of RA and FGF activity determine the position of the determination front, which is the position at which cells initiate the segmentation program. (B) In the absence of RA, mouse embryos exhibit asymmetric somites, with the right side showing a delay owing to right-biased FGF8 activity. This results from the loss of buffering by RA, which acts as a contralateral balancer to the somite desynchronizing activity of FGF8.

Text mining of the figure suggests these Homo sapiens genes: NODAL, FOLH1, FGF1, FGF7, FGF8, FGF10, FGF11, FGF12, FGF13, FGF14, FGF23, FGF18, FGF20, FGF22, FGF2, FGF3, FGF4, FGF5, FGF6, FGF9, FGF17, FGF16, FGF19, FGF21
